CNTNAP4 (contactin associated protein-like 4)
Signalling relations curated in SPIKE. Organism: Homo sapiens.

Interacts with: CASK (IP) [PMID 12093160]; MACF1 (Y2H) [PMID 17145710]; FBXO21 (Y2H) [PMID 12421765, 17145710]; RANBP10 (Y2H) [PMID 12421765, 17145710]; MAST3 (Y2H) [PMID 12421765, 17145710]